EC 6.2.1.72: L-serine--[L-seryl-carrier protein] ligase

Reaction catalysed:
- holo-[peptidyl-carrier protein] + L-serine + ATP = L-seryl-[peptidyl-carrier protein] + AMP + diphosphate
Other names: serine-activating enzyme
Comments:
- The adenylation domain of the enzyme catalyzes the activation of L-serine to (L-seryl)adenylate, followed by the transfer of the activated compound to the free thiol of a phosphopantetheine arm of a peptidyl-carrier protein domain.
- The peptidyl-carrier protein domain may be part of the same protein, or of a different protein.
- This activity is often found as part of a larger non-ribosomal peptide synthase.
Class: Ligases (EC 6.-.-.-) > Forming carbon-sulfur bonds (EC 6.2.-.-) > Acid--thiol ligases (EC 6.2.1.-)
Rhea reactions: holo-[peptidyl-carrier protein] + L-serine + ATP = L-seryl-[peptidyl-carrier protein] + AMP + diphosphate (RHEA:61704)
Cofactors recorded on its proteins: pantetheine 4'-phosphate (4)
Pathways recorded on its proteins:
- Siderophore biosynthesis; enterobactin biosynthesis (3)
- Siderophore biosynthesis (1)
- Antibiotic biosynthesis (1)

Swiss-Prot proteins (5 in 5 organisms):
- Bacillus cereus: zmaJ (Q7BQ71)
- Escherichia coli (strain K12): entF (P11454)
- Escherichia coli O157:H7: entF (Q8XBV9)
- Shigella flexneri: entF (P29698)
- Vibrio anguillarum (Listonella anguillarum): vabF (Q0E7C4)
